cholesterol biosynthesis I

Organisms with evidence: Arabidopsis thaliana
Source: PlantCyc 17.0

Reactions in order:
[zymosterol biosynthesis]
1. lanosterol + 3 dioxygen + 3 reduced [NADPH-hemoprotein reductase] => 4,4-dimethyl-5-α-cholesta-8,14,24-trien-3-β-ol + formate + 3 oxidized [NADPH-hemoprotein reductase] + 4 H2O + H+ (EC 1.14.14.154; RXN3O-130)
   no enzyme is linked to this step in the database
2. 4,4-dimethyl-5-α-cholesta-8,14,24-trien-3-β-ol + NADPH + H+ => 14-demethyllanosterol + NADP+ (EC 1.3.1.70; RXN66-306)
   no enzyme is linked to this step in the database
3. 14-demethyllanosterol + 3 dioxygen + 6 ferrocytochrome b5 + 5 H+ => 4α-carboxy-4β-methyl-5α-cholesta-8,24-dien-3β-ol + 6 ferricytochrome b5 + 4 H2O (EC 1.14.18.9; RXN-13712)
   no enzyme is linked to this step in the database
4. 4α-carboxy-4β-methyl-5α-cholesta-8,24-dien-3β-ol + NAD(P)+ => 3-dehydro-4-methylzymosterol + NAD(P)H + CO2 (EC 1.1.1.170; RXN66-313)
   enzyme: 4α-carboxy-4β-methyl-cholest-8,24-dien-3β-ol dehydrogenase/C4-decarboxylase [Arabidopsis thaliana], encoded by AT3BETAHSD/D2 (AT2G26260); evidence: PMID 16835224. Note: The bifunctional Arabidopsis protein encoded by gene 3β-HSD/D2 was shown to complement the yeast strain erg26 deficient in Erg26p which requires ergosterol or cholesterol supplementation for viability. Note: the last seven terminal amino acids of the cloned sequence were replaced with the KKID sequence for efficient targeting of the recombinant protein to the Saccharomyces ER. The activity of the enzyme was also assessed by partial purification of the recombinant protein in the form of microsomal preparations. NAD+ was used a cofactor. A variety of substrates were assayed. It was determined that the enzyme could catalyze both the dehydrogenation and decarboxylation of a number of 3β-hydroxy-4-carboxysterols leading to the formation of their corresponding 3-oxo-C4-decarboxylated products. In addition, it was assessed that the 3-α-configuration was dehydrogenated although with a 50-fold lower activity than its 3β epimer.
   enzyme: 4α-carboxy-4β-methyl-cholest-8,24-dien-3β-ol dehydrogenase/C4-decarboxylase [Arabidopsis thaliana], encoded by AT3BETAHSD/D1 (AT1G47290); evidence: PMID 16835224. Note: The bifunctional Arabidopsis protein encoded by gene 3β-HSD/D1 was shown to complement the yeast strain erg26 deficient in Erg26p which requires ergosterol or cholesterol supplementation for viability. Note: the last seven terminal amino acids of the cloned sequence were replaced with the KKID sequence for efficient targeting of the recombinant protein to the Saccharomyces ER. The activity of the enzyme was also assessed by partial purification of the recombinant protein in the form of microsomal preparations. NAD+ was used a cofactor. A variety of substrates were assayed. It was determined that the enzyme could catalyze both the dehydrogenation and decarboxylation of a number of 3β-hydroxy-4-carboxysterols leading to the formation of their corresponding 3-oxo-C4-decarboxylated products. In addition, it was assessed that the 3-α-configuration was dehydrogenated although with a 50-fold lower activity than its 3β epimer.
5. H+ + 3-dehydro-4-methylzymosterol + NADPH => 4α-methyl-zymosterol + NADP+ (EC 1.1.1.270; RXN66-314)
   no enzyme is linked to this step in the database
6. 4α-methyl-zymosterol + 3 dioxygen + 6 ferrocytochrome b5 + 5 H+ => 4α-carboxy-5α-cholesta-8,24-dien-3β-ol + 6 ferricytochrome b5 + 4 H2O (EC 1.14.18.9; RXN-13709)
   no enzyme is linked to this step in the database
7. 4α-carboxy-5α-cholesta-8,24-dien-3β-ol + NAD(P)+ => zymosterone + NAD(P)H + CO2 (EC 1.1.1.170; RXN66-318)
   no enzyme is linked to this step in the database
8. H+ + zymosterone + NADPH => zymosterol + NADP+ (EC 1.1.1.270; RXN66-319)
   no enzyme is linked to this step in the database
9. zymosterol <=> 5α-cholesta-7,24-dien-3β-ol (EC 5.3.3.5; RXN66-320)
   no enzyme is linked to this step in the database
10. 5α-cholesta-7,24-dien-3β-ol + NADPH + H+ => lathosterol + NADP+ (EC 1.3.1.72; RXN66-321)
   no enzyme is linked to this step in the database
11. lathosterol + 2 ferrocytochrome b5 + dioxygen + 2 H+ => 7-dehydrocholesterol + 2 ferricytochrome b5 + 2 H2O (EC 1.14.19.20; 1.14.21.6-RXN)
   enzyme: lathosterol 5(6)-desaturase [Solanum lycopersicum], encoded by C5-SD2 (101264777); located in endoplasmic reticulum membrane; evidence: PMID 25217510, 28005066, 26876023. Note: Using an combined approach of transcript co-expression of the first committed cholesterogenesis enzyme in tomato, i.e. the sterol side chain reductase 2 encoded by SSR2 as probe and proteomics data obtained from tomato fruit, skin and flesh tissue corroborating the transcriptome data, resulted in the identification of gene candidates involved in both cholesterol biosynthesis (plants) and phytosterol biosynthesis (plants). Analysis of the tomato genome revealed two candidates for sterol C-5(6) desaturases, i.e. C5-SD1 and C5-SD2 with a high amino acid similarity of 88% to each other. The gene GAME9 has been shown to interact with cholesterol biosynthetic genes and, through knock-down experiments of GAME9, was shown to directly target the tomato C5-SD2 gene via the corresponding C5-SD2 gene promoter, indicating the involvement of the C5-SD2 encoded protein in cholesterol biosynthesis (plants). VIGS silenced C5-SD2 tomato plants showed an increased accumulation of cycloartenol but an relatively undisturbed level of sterols in the phytosterol biosynthesis (plants). Recombinant C5-SD2 expressed in cells of the fall armyworm (Spodoptera frugiperda) efficiently produced 7-dehydrocholesterol in a NADH-dependent reaction from lathosterol. In addition, the transformation of a yeast mutant deficient in ERG3, the C5-desaturase in the ergosterol biosynthetic pathway, with tomato C5-SD2 complemented the pathway and restored ergosterol production. The results show that the C5-SD2 encoded protein acted as lathosterol 5(6)-desaturase in cholesterol biosynthesis (plants) and catalyzed the desaturation of lathosterol in this pathway.
12. 7-dehydrocholesterol + NADPH + H+ => cholesterol + NADP+ (EC 1.3.1.21; RXN66-323)
   enzyme: 7-dehydrocholesterol reductase [Nicotiana benthamiana], encoded by 7-DR2; evidence: PMID 25217510, 28005066. Note: Using an combined approach of transcript co-expression of the first committed cholesterogenesis enzyme in tomato, i.e. the sterol side chain reductase 2 encoded by SSR2 as probe and proteomics data obtained from tomato fruit, skin and flesh tissue corroborating the transcriptome data, resulted in the identification of gene candidates involved in both cholesterol biosynthesis (plants) and phytosterol biosynthesis (plants). Using the gene candidates for sterol biosynthetic pathways from Solanum lycopersicum allowed the identification of the homologous set of genes in Nicotiana benthamiana. The silencing of 7-DR2 using VIGS resulted in a diminished level of cholesterol in transgenic Nicotiana benthamiana plants. At the same time a diminished levels of sterols in the phytosterol biosynthesis (plants) was observed, such as campesterol, stigmasterol, and sitosterol. That may indicate that the Nicotiana benthamiana C5-SD2 encoded protein could also operate in phytosterol biosynthesis (plants). This, however, remains to be demonstrated.
   enzyme: 7-dehydrocholesterol reductase [Solanum lycopersicum], encoded by 7-DR2 (101256596); located in endoplasmic reticulum membrane; evidence: PMID 25217510, 28005066. Note: Using an combined approach of transcript co-expression of the first committed cholesterogenesis enzyme in tomato, i.e. the sterol side chain reductase 2 encoded by SSR2 as probe and proteomics data obtained from tomato fruit, skin and flesh tissue corroborating the transcriptome data, resulted in the identification of gene candidates involved in both cholesterol biosynthesis (plants) and phytosterol biosynthesis (plants). Analysis of the tomato genome revealed two candidates for Δ5,7-sterol-Δ7 reductases, i.e. 7-DR1 and 7-DR2 with a high amino acid similarity of 83% to each other. The transformation of a yeast double mutant deficient in ERG5 and ERG6 and supplemented with the tomato cholesterol-specific sterol side chain reductase 2 (SSR2) and tomato 7-DR2, complemented the pathway, led to the accumulation of cholesterol and demonstrated the Δ5,7-sterol-Δ7 reductase activity of 7-DR2. Recombinant 7-DR2 expressed in cells of the fall armyworm (Spodoptera frugiperda) efficiently used the cholesterol intermediate 7-dehydrocholesterol as substrate to produce the final product cholesterol in a NADPH-dependent reaction. The silencing of 7-DR2 using VIGS resulted in a drastic decrease of α-tomatine and esculeoside B along with a diminished level of cholesterol in transformed tomato plants. At the same time cycloartenol increased, indicating an interrupted flow towards cholesterol biosynthesis (plants). These results strongly suggest the molecular function of the tomato 7-DR2 encoded protein as Δ5,7-sterol-Δ7 reductase in the cholesterol biosynthesis (plants) acting on 7-dehydrocholesterol.
[lanosterol biosynthesis]
13. (3S)-2,3-epoxy-2,3-dihydrosqualene => lanosterol (EC 5.4.99.7; LANOSTEROL-SYNTHASE-RXN)
   enzyme: lanosterol synthase [Arabidopsis thaliana], encoded by LAS1 (AT3G45130)
[epoxysqualene biosynthesis]
14. 2 (2E,6E)-farnesyl pyrophosphate => presqualene pyrophosphate + pyrophosphate (EC 2.5.1.103; RXN-12263)
   enzyme: Glyma.11G112000 [Glycine max], encoded by Glyma.11G112000
   enzyme: Glyma.12G038200 [Glycine max], encoded by Glyma.12G038200
   enzyme: squalene synthase [Arabidopsis thaliana], encoded by SQS1 (AT4G34640); evidence: PMID 7892265, 9363754. Note: Squalene synthase (SQS) is an endoplasmic reticulum enzyme that converts two molecules of farnesyl diphosphate into squalene. It is a bifunctional enzyme that catalyzes i) the condensation of two farnesyl diphosphate molecules into a presqualene diphosphate intermediate, then ii) the reductive rearrangement of this intermediate into squalene in the presence of NADPH and Mg2+. In Arabidopsis SQS has two isoforms: SQS1 and SQS2, which are organized in tandem array.
   enzyme: squalene synthase [Panax ginseng], encoded by PSS; evidence: PMID 15356323. Note: A cDNA clone was isolated from ginseng leaf. The cDNA was recombinantly expressed in transgenic plants and the molecular weight of the protein was determined at 47.0 kDa. The protein was shown to catalyze the conversion of farnesyl diphosphate to squalene.
   enzyme: squalene synthase [Arabidopsis thaliana], encoded by SQS2 (AT4G34650); evidence: PMID 9363754. Note: Squalene synthase (SQS) is an endoplasmic reticulum enzyme that converts two molecules of farnesyl diphosphate into squalene. It is a bifunctional enzyme that catalyzes i) the condensation of two farnesyl diphosphate molecules into a presqualene diphosphate intermediate, then ii) the reductive rearrangement of this intermediate into squalene in the presence of NADPH and Mg2+. In Arabidopsis SQS has two isoforms: SQS1 and SQS2, which are organized in tandem array. SQS2 is highly homologous to SQS1.
15. presqualene pyrophosphate + NAD(P)H + H+ => squalene + NAD(P)+ + pyrophosphate (EC 2.5.1.21; RXN66-281)
   enzyme: Glyma.11G112000 [Glycine max], encoded by Glyma.11G112000
   enzyme: Glyma.12G038200 [Glycine max], encoded by Glyma.12G038200
   enzyme: squalene synthase [Botryococcus braunii], encoded by SS; evidence: PMID 10620354. Note: A cDNA clone was isolated Botryococcus braunii.This cDNA encoded a enzyme of 461 amino acids with homology 52% identity with Nicotiana tabacum, 51% with Arabidopsis thaliana, 48%. Expression in E.coli showed a increase in the levels of bacterial SS enzyme activity and no C30 botryococcene synthase activity.
   enzyme: squalene synthase [Arabidopsis thaliana], encoded by SQS1 (AT4G34640); evidence: PMID 7892265, 9363754. Note: Squalene synthase (SQS) is an endoplasmic reticulum enzyme that converts two molecules of farnesyl diphosphate into squalene. It is a bifunctional enzyme that catalyzes i) the condensation of two farnesyl diphosphate molecules into a presqualene diphosphate intermediate, then ii) the reductive rearrangement of this intermediate into squalene in the presence of NADPH and Mg2+. In Arabidopsis SQS has two isoforms: SQS1 and SQS2, which are organized in tandem array.
   enzyme: squalene synthase [Panax ginseng], encoded by PSS; evidence: PMID 15356323. Note: A cDNA clone was isolated from ginseng leaf. The cDNA was recombinantly expressed in transgenic plants and the molecular weight of the protein was determined at 47.0 kDa. The protein was shown to catalyze the conversion of farnesyl diphosphate to squalene.
   enzyme: squalene synthase [Arabidopsis thaliana], encoded by SQS2 (AT4G34650); evidence: PMID 9363754. Note: Squalene synthase (SQS) is an endoplasmic reticulum enzyme that converts two molecules of farnesyl diphosphate into squalene. It is a bifunctional enzyme that catalyzes i) the condensation of two farnesyl diphosphate molecules into a presqualene diphosphate intermediate, then ii) the reductive rearrangement of this intermediate into squalene in the presence of NADPH and Mg2+. In Arabidopsis SQS has two isoforms: SQS1 and SQS2, which are organized in tandem array. SQS2 is highly homologous to SQS1.
16. squalene + dioxygen + a reduced [NADPH-hemoprotein reductase] => (3S)-2,3-epoxy-2,3-dihydrosqualene + H2O + an oxidized [NADPH-hemoprotein reductase] (EC 1.14.14.17; SQUALENE-MONOOXYGENASE-RXN)
   enzyme: squalene epoxidase [Arabidopsis thaliana], encoded by SQE2 (AT2G22830), SQE1 (AT1G58440), SQE3 (AT4G37760); evidence: PMID 17426032. Note: There are six putative squalene epoxidase genes in the Arabidopsis genome, SQE1 (At1g58440), SQE2 (At2g22830), SQE3 (At4g37760), SQE4 (At5g24140), SQE5 (At5g24150) and SQE6 (At5g24160). Only three of them, SQE1, SQE2 and SQE3, were able to complement a yeast mutant.
   enzyme: squalene monooxygenase [Arabidopsis thaliana], encoded by SQE1 (AT1G58440); evidence: PMID 17426032. Note: There are six putative squalene epoxidase genes in the Arabidopsis genome, SQE1 (At1g58440), SQE2 (At2g22830), SQE3 (At4g37760), SQE4 (At5g24140), SQE5 (At5g24150) and SQE6 (At5g24160). Only three of them, SQE1, SQE2 and SQE3, were able to complement a yeast mutant.
   enzyme: squalene epoxidase [Panax notoginseng], encoded by SE; evidence: PMID 17852349. Note: A cDNA clone was isolated from ginseng Panax notoginseng root. The nucleotide sequence contains 1611 nucleotides and encodes 537 amino acid residues and the molecular weight of the protein was determined at 59.14 kDa. The protein was shown to catalyze the conversion of squalene to 2, 3-epoxysqualene which is one of the rate limiting steps in ginseng/saponin biosynthetic pathway.

Genes (15): AT3BETAHSD/D2, AT3BETAHSD/D1, C5-SD2, 7-DR2, LAS1, Glyma.11G112000, Glyma.12G038200, SQS1, PSS, SQS2, SS, SQE2, SQE1, SQE3, SE

Identifier: PWY66-341
Pathway class: Sterol Biosynthesis
Sub-pathways: zymosterol biosynthesis; lanosterol biosynthesis; epoxysqualene biosynthesis
Linked pathways: (2E,6E)-farnesyl pyrophosphate -> trans, trans-farnesyl pyrophosphate biosynthesis
References: PMID 11557074, 16910717, 5319508, 1519268, 11111073, 1967820, 11969204, 9291139, 3597431, 6946726, 12668600, 10441607, 12137537, 11519011, 12829805, 10651635, 2007571, 240818, 2422166, 3997841, 3514778, 3949790, 4394229, 4398294, 4383278, 4394228, 4401584, 4387005, 4404598, 5438357, 7228857, 6027261, 6208195, 6444198, 6810750, 10852933, 15642094, 10521476

Summary:
This pathway in Arabidopsis: In opposition to a widespread belief, plants do contain cholesterol both in a free or esterified form. 'Cholesterol occurs as a component of plant membranes and as part of the surface lipids of leaves where it is sometimes the major sterol. The quantity of cholesterol is generally small when expressed a percent of total lipid. While cholesterol averages perhaps 50 mg/kg total lipid in plants, it can be as high as 5 g/kg (or more) in animals.' |. In Arabidopsis, it has been shown that plants defective in the SMT1 gene accumulate cholesterol [PMID 10852933]. The pathway, as represented here, however, corresponds to the mammalian version of cholesterol biosynthesis, it is uncertain whether it is exactly the same in plants and Arabidopsis. General information concerning the pathway: Cholesterol is an important structural component of eukaryotic cell membranes. It is also a precursor of steroid hormones and bile acids. The impact of cholesterol and its regulation on human health is well known. Its role in arteriosclerosis, and drug therapy for this process, has been extensively studied (reviewed in [PMID 10441607]). Nobel prizes in Physiology or Medicine were awarded to Konrad Bloch in 1963 and to M. S. Brown and J. L. Goldstein in 1985 for their work on the metabolism and regulation of cholesterol. Several interesting historical reviews detail the discovery of cholesterol and work leading to the elucidation of its structure and function [PMID 5319508, 1519268, 11111073]. The first nine reactions of cholesterol biosynthesis are shown in the linked mevalonate pathway in HumanCyc [PMID 15642094]. Mevalonate is the precursor of isoprenoids, which are involved in the biosynthesis of many classes of compounds in addition to cholesterol. As shown in the mevalonate pathway, the cholesterol molecule is formed from acetate units (reviewed in [PMID 5319508]). The acetate units are joined in a series of reactions to form farnesyl pyrophosphate, a branch point for the biosynthesis of other isoprenoid compounds such as ubiquinone, dolichol, and farnesylated proteins. The mevalonate pathway is highly regulated, as reviewed in [PMID 1967820]. HMG-CoA reductase from the mevalonate pathway is the rate-determining enzyme for the entire pathway from acetate to cholesterol. This enzyme is the target for the well-known cholesterol-lowering statin drugs (reviewed in [PMID 10441607]). Farnesyl-diphosphate farnesyltransferase (squalene synthase) is the first specific enzyme in cholesterol biosynthesis. It catalyzes a 2-step reaction involving a "head-to-head" condensation of two molecules of farnesyl pyrophosphate to form presqualene pyrophosphate. Presqualene pyrophosphate is then reduced to squalene. Details of the enzymatic reaction mechanism, which involves carbocation intermediates, have been described [PMID 12137537]. The importance of squalene synthase has been demonstrated in squalene synthase knockout mice, which results in embryonic lethality and retardation of development [PMID 10521476]. Squalene epoxidase (monooxygenase) catalyzes oxygen-dependent epoxidation of squalene [PMID 5438357]. Oxidosqualene cyclase (lanosterol synthase) catalyzes its remarkable cyclization, in a single reaction, to form lanosterol [PMID 6027261]. This cyclization mechanism was proposed by several researchers, but the correct structure was determined by R. B. Woodward and K. Bloch, and reviewed in [PMID 5319508]. The enzymology of the multistep conversion of lanosterol to cholesterol was largely determined in rat liver by J. L. Gaylor and coworkers (reviewed in [PMID 11969204]). The human pathway is therefore inferred from this work. The order of some of the reactions in this pathway may vary. The pathway shown here represents the reactions in a frequently published order, updated as follows. The last three reactions, as illustrated in two reviews ([PMID 11969204]), have more recently been reordered as shown here ([PMID 9291139], in [PMID 11519011], and reviewed in [PMID 11969204]). Previously, the isomerase reaction was followed by the Δ5-desaturase, the Δ7-reductase (producing desmosterol, cholesta-5,24-dien-3β-ol) and the Δ24-reductase, producing cholesterol (reviewed in [PMID 11969204]). Here, the isomerase reaction is followed by the Δ24-reductase, the Δ5-desaturase and the Δ7-reductase, producing cholesterol. Desmosterol is not shown. This reordering is based on substrate specificity studies of the Δ24 reductase [PMID 9291139]. However, the Δ24 double bond reduction can also occur at other times, using other intermediates as substrates (as in the previous scheme) [PMID 9291139]. This is evidenced by the genetic disorder desmosterolosis. In this disorder, patients have elevated levels of desmosterol in their plasma and tissues due to mutations in the Δ24-reductase gene [PMID 11519011]. The lanosterol-to-cholesterol conversion involves the oxidative removal of three methyl groups, reduction of double bonds, and migration of the lanosterol double bond to a new position in cholesterol (in [PMID 3997841] and reviewed in [PMID 11969204]). Unlike the mostly cytosolic reactions of the mevalonate pathway, the reactions shown here are catalyzed by membrane-bound enzymes (reviewed in [PMID 11969204]). In rat liver, they have been localized in the endoplasmic reticulum [PMID 3597431]. Solubilization and characterization of these enzymes had to be achieved before this segment of the pathway could be determined, as reviewed in [PMID 11969204]. Human genes have been identified for all the enzymes in this pathway and human disorders of cholesterol metabolism have been associated with genetic defects in most of these enzymes. Mouse models also exist for several of these human disorders ([PMID 12829805] and reviewed in [PMID 12668600]). In the pathway shown here, the first of the three methyl groups, the 14α methyl group, is removed from lanosterol by a cytochrome P450 isozyme [PMID 6208195]. The reaction proceeds through alcohol and aldehyde intermediates [PMID 3514778]. This is followed by decarbonylation with formate release, and Δ14 double bond formation. Details of this reaction mechanism have been published and involve formation of a formyl ester intermediate (not shown), suggesting a Bayer-Villiger reaction mechanism ([PMID 2007571], and reviewed in [PMID 11969204]). The resulting Δ14 double bond of the conjugated diene is then reduced by an NADPH-dependent reductase [PMID 6444198]. Another multienzyme complex, C4 methyl sterol oxidase, removes the second (4α) and third (4β) methyl groups in a sequential oxidative series of reactions that include carboxylic acid intermediates [PMID 4394229, 4398294, 4383278, 4394228]. This enzyme is not a cytochrome P450. It utilizes cytochrome b5 as an electron carrier [PMID 3949790, 7228857]. The first of the two decarboxylation reactions is accompanied by epimerization of the 4β methyl group to the 4α position [PMID 4401584]. Thus, after subsequent reduction, the remaining methyl group is in the 4α orientation for further stereospecific oxidation by this enzyme ([PMID 240818] and in reviews [PMID 11969204, 6810750]). Following decarboxylation, a 3-ketosteroid intermediate is formed and is reduced by 3-ketosteroid reductase [PMID 4387005, 6946726]. The final demethylated intermediate then undergoes isomerization of the Δ8(9) double bond, which moves to the Δ7(8) position of the sterol B-ring [PMID 4404598, 2422166]. The Δ24-reductase then catalyzes reduction of the side chain double bond [PMID 9291139]. The Δ5-desaturase is a multienzyme system utilizing cytochrome b5 as an electron carrier. It catalyzes formation of the Δ5 double bond to form 7-dehydro-cholesterol ([PMID 3949790, 3997841], and in [PMID 10651635]). The terminal enzyme of the pathway reduces the Δ7 double bond to form cholesterol. Acknowledgment: We thank Drs. Anne Venturelli and Ripudaman Malhotra, SRI International, for their help in providing chemical names for many of the intermediates shown in this pathway.
